MNXR171773: reaction in the MetaNetX namespace

Reaction: diphosphate (MNXM11) + syn-isopimara-7,15-diene (MNXM747993) = 9alpha-copalyl diphosphate (MNXM719)
Mass and charge balanced.

The same reaction in each source database:
- Rhea 62188: 9alpha-copalyl diphosphate = syn-isopimara-7,15-diene + diphosphate
